A tailoring enzyme of natural product biosynthesis.

Organism: Streptomyces mozunensis
Cluster: phosphoramidon (MIBiG BGC0002573)
Auxiliary enzymes: TalD (ATP grasp enzyme (gatekeeping)); TalE (Kinase)
Involved in phosphoramidon/talopeptin biosynthesis

Reaction 1: glycosylation. Glycosylation of phosphoramidon peptidic intermediate with L-rhamnose
  CC(C)C[C@H](NP(=O)(O)O)C(=O)N[C@@H](Cc1c[nH]c2ccccc12)C(=O)O => CC(C)C[C@H](NP(=O)(O)OC1O[C@@H](C)[C@H](O)[C@@H](O)[C@H]1O)C(=O)N[C@@H](Cc1c[nH]c2ccccc12)C(=O)O (Installation of L-rhamnose on the phosphoramidon peptidic intermediate, leading to phosphoramidon )
  reaction SMARTS: [#6:1]-[#6:2](-[#6:4]\[#6@@:5](-[#6:11](-[#7:13]\[#6@:14](-[#6:25](-[#8:27])=[#8:26])-[#6:15]-[#6:16]1:[#6:24]2:[#6:19](:[#6:20]:[#6:21]:[#6:22]:[#6:23]:2):[#7:18]:[#6:17]:1)=[#8:12])-[#7:6]-[#15:7](-[#8:10])(-[#8:9])=[#8:8])-[#6:3]>>[#6:3]-[#6:2](-[#6:4]\[#6@@:5](-[#6:11](-[#7:13]\[#6@:14](-[#6:25](-[#8:27])=[#8:26])-[#6:15]-[#6:16]1:[#6:24]2:[#6:19](:[#6:20]:[#6:21]:[#6:22]:[#6:23]:2):[#7:18]:[#6:17]:1)=[#8:12])-[#7:6]-[#15:7](-[#8:9]-[#6]1-[#8]-[#6@](-[#6@](/[#8])-[#6@@](\[#8])-[#6@]-1\[#8])\[#6])(-[#8:10])=[#8:8])-[#6:1]
  evidence: Heterologous expression, In vitro assay, Knock-out studies; doi:10.1039/C9SC00641A

References: doi:10.1039/C9SC00641A

The enzyme is TalC, Deoxysugar transferase (MITE MITE0000212; uniprot A0A4P8VRN9, genpept QCR99101.1).